DAY_ENDOSPERM_UP
Arabidopsis thaliana, PlantGSEA

Upregulated expression in the endosperm (Table 4 PubmedID:18923020)

Collection: Literature

Genes (20):
AT2G32710, CDKB1;1, CDKB1;2, CDKB2;2, CDKD1;1, CKS2, CYC1BAT, CYC3B, CYCA1;1, CYCA1;2, CYCA2;1, CYCA3;1, CYCB1;1, CYCB1;3, CYCB2;1, CYCB2;3, CYCB3;1, CYCD3;3, DEL2, DPA
